Compound: Styrene
KEGG compound C07083
Also called: Phenylethylene

Properties:
- Formula: C8H8
- Exact mass: 104.0626
- Mol weight: 104.15

Reactions:
- Styrene + Oxygen + NADH + H+ <=> Styrene-cis-2,3-dihydrodiol + NAD+ (R05417, EC 1.14.12.-)
- Ethylbenzene <=> Styrene + 2 H+ (R05424, EC 1.14.12.12)
- Styrene + FADH2 + Oxygen <=> (S)-2-Phenyloxirane + FAD + H2O (R05488, EC 1.14.14.11)
- trans-Cinnamate <=> Styrene + CO2 (R11070, EC 4.1.1.102)

Pathways:
- Ethylbenzene degradation (map00642)
- Styrene degradation (map00643)
- Metabolic pathways (map01100)
- Microbial metabolism in diverse environments (map01120)
- Degradation of aromatic compounds (map01220)

Classification:
- Endocrine disrupting compounds > Plasticizers and plastics > Styrenes

Cross-references:
- CAS: 100-42-5
- PubChem: 9294
- KNApSAcK: C00037855
- PDB-CCD: SYN[PDBj]
- NIKKAJI: J4.006A
